A drug group

## Class
Antineoplastic

This drug group is Histone deacetylase inhibitor.
KEGG drug group DG03133
Also called: HDAC inhibitor

## Members
D06320  Vorinostat (JAN/USAN)  <JP/US>
D06637  Romidepsin (JAN/USAN/INN)  <JP/US>
Panobinostat
D10319  Panobinostat (USAN/INN)
D10019  Panobinostat lactate (JAN)
D08870  Belinostat (USAN/INN)  <US>
D09338  Entinostat (JAN/USAN/INN)
D10993  Tucidinostat (JAN/USAN/INN)  <JP>
D13021  Resminostat (INN)
Givinostat
D12742  Givinostat (USAN/INN)
D12743  Givinostat hydrochloride (USAN)  <US>
Abexinostat
D10060  Abexinostat (USAN)
D10084  Abexinostat hydrochloride (USAN)
Quisinostat
D10321  Quisinostat (USAN/INN)
D10322  Quisinostat hydrochloride (USAN)
D10977  Remetinostat (USAN/INN)

## Comment
ATC code: L01XH
